L-glutamate biosynthesis III (MetaCyc pathway; reactions matched in BKMS-react)

1. L-glutamate + H2O + NADP+ = 2-oxoglutarate + NH3 + NADPH + H+
   enzyme: glutamate synthase (NADPH) (EC 1.4.1.13) [Escherichia coli K-12 gltB, gltD; Bacillus subtilis subsp. subtilis str. 168 gltA, gltB]; glutamate dehydrogenase (EC 1.4.1.2) [Saccharomyces cerevisiae S288C GDH2; Bacillus subtilis subsp. subtilis str. 168 rocG, gudB]; aspartate dehydrogenase (EC 1.4.1.21); glutamate dehydrogenase [NAD(P)+] (EC 1.4.1.3) [Homo sapiens GLUD1, GLUD2; Mus musculus Glud1; Arabidopsis thaliana GDH1, GDH2, GSH3]; glutamate dehydrogenase (NADP+) (EC 1.4.1.4) [Saccharomyces cerevisiae S288C GDH1, GDH3; Escherichia coli K-12 gdhA]; no enzyme assigned
   note: NADH (ec 1.4.1.3, see R00243); natural substrates
   ids: KEGG R00248; MetaCyc GLUTAMATE-DEHYDROGENASE-NADP+-RXN,GLUTDEHYD-RXN,RXN-20084; SABIO-RK 757; BRENDA BR36869,BS397591_WOP
Gene names in square brackets are Swiss-Prot proteins with that EC number.